Organism: Mus musculus
Source: TRRUST v2
Content: regulatory links found by sentence-based text mining and checked by hand

Activated targets (7):
- Adamts16 (ADAM metallopeptidase with thrombospondin type 1 motif 16): PMID 23661704
- Amh (anti-Mullerian hormone): PMID 12855602
- Epo (erythropoietin): PMID 16467207
- Il10 (interleukin 10): PMID 20974136
- Inha (inhibin alpha): PMID 23326390
- Nr5a1 (nuclear receptor subfamily 5, group A, member 1): PMID 17537799
- Vegfa (vascular endothelial growth factor A): PMID 22030397

Repressed targets (4):
- Stim1 (stromal interaction molecule 1): PMID 20123987
- Pax2 (paired box 2): PMID 7720589, 9738017
- Igf2 (insulin-like growth factor 2): PMID 1323141
- Csf1 (colony stimulating factor 1 (macrophage)): PMID 8407965

Targets reported both ways (1):
- Nphs1 (nephrosis 1, nephrin): PMID 15579507, 16955103, 22216009, 15504938

Targets, direction not stated (5):
- Amhr2 (anti-Mullerian hormone type 2 receptor): PMID 17420277
- Wnt4 (WNT family member 4): PMID 22465478
- Snai2 (snail family zinc finger 2): PMID 23469079
- Pou4f2 (POU domain, class 4, transcription factor 2): PMID 12609742
- Coro1b (coronin, actin binding protein 1B): PMID 23562652

Transcription factor: Wt1 (WT1 transcription factor)
